iLB1027_lipid: Nucleotide metabolism: Pyrimidine metabolism
Organism: Phaeodactylum tricornutum CCAP 1055/1
51 reactions and 29 genes.

1. Aspartate carbamoyltransferase (ASPCT), EC 2.1.3.2
   L-Aspartate + Carbamoyl phosphate → N-Carbamoyl-L-aspartate + H+ + Phosphate  (cytosol)
   Genes: PHATRDRAFT_25183
   Rhea 20015, 20014; KEGG R01397; MetaNetX MNXR96080

2. Dihydroorotase (DHORTS), EC 3.5.2.3
   (S)-Dihydroorotate + H2O ⇌ N-Carbamoyl-L-aspartate + H+  (cytosol)
   Genes: PHATRDRAFT_19692
   Rhea 24296, 24298; KEGG R01993; MetaNetX MNXR97428

3. Orotate phosphoribosyltransferase (ORPT), EC 2.4.2.10
   Orotidine 5'-phosphate + Diphosphate ⇌ Orotate + 5-Phospho-alpha-D-ribose 1-diphosphate  (cytosol)
   Genes: PHATRDRAFT_11740
   Rhea 10381, 10383; KEGG R01870; MetaNetX MNXR102231

4. Fumarate dependent DHORD (DHORDfum), EC 1.3.98.1
   (S)-Dihydroorotate + Fumarate ⇌ Orotate + Succinate  (cytosol)
   Genes: PHATRDRAFT_48112
   Rhea 30059, 30060; KEGG R01867; MetaNetX MNXR97425

5. Uracil phosphoribosyltransferase (UPPRT), EC 2.4.2.9
   5-Phospho-alpha-D-ribose 1-diphosphate + Uracil ⇌ Diphosphate + UMP  (cytosol)
   Genes: PHATRDRAFT_26336 or PHATRDRAFT_34898
   Rhea 13018, 13019; KEGG R00966; MetaNetX MNXR105142

6. UMP kinase (UMPK), EC 2.7.4.4, 2.7.4.22, 2.7.4.14
   ATP + UMP → ADP + UDP  (cytosol)
   Genes: PHATRDRAFT_draft1367
   Rhea 24400, 24402; KEGG R00158; MetaNetX MNXR105118

7. 5'-nucleotidase (UMP) (NTD2), EC 3.1.3.5
   H2O + UMP → Phosphate + Uridine  (cytosol)
   Genes: PHATRDRAFT_1784
   Rhea 29362, 29360; KEGG R00963; MetaNetX MNXR102032

8. Uridine kinase  ATPUridine (URIK1), EC 2.7.1.48, 2.7.1.213
   ATP + Uridine → ADP + H+ + UMP  (cytosol)
   Genes: PHATRDRAFT_10398
   Rhea 16828, 16826; KEGG R00964; MetaNetX MNXR105162

9. Orotidine-5'-phosphate decarboxylase (OMPDC), EC 4.1.1.23
   H+ + Orotidine 5'-phosphate ⇌ CO2 + UMP  (cytosol)
   Genes: PHATRDRAFT_11740
   Rhea 11597, 11599; KEGG R00965; MetaNetX MNXR102190

10. DATP:uridine 5'-phosphotransferase (DATUP), EC 2.7.1.48
   DATP + Uridine → DADP + H+ + UMP  (cytosol)
   Genes: PHATRDRAFT_10398
   KEGG R01549; MetaNetX MNXR97177

11. DUTP:uridine 5'-phosphotransferase (DUTUP), EC 2.7.1.48
   DUTP + Uridine → DUDP + H+ + UMP  (cytosol)
   Genes: PHATRDRAFT_10398
   KEGG R02332; MetaNetX MNXR97823

12. Nucleoside-diphosphate kinase (ATP:dUDP) (NDPK6), EC 2.7.4.6
   ATP + DUDP → ADP + DUTP  (cytosol)
   Genes: NDK1 or NDK2
   Rhea 28584, 28583; KEGG R02331; MetaNetX MNXR101938

13. DUTP diphosphatase (DUTPDP), EC 3.6.1.-, 3.6.1.23, 3.6.1.9
   DUTP + H2O → DUMP + H+ + Diphosphate  (cytosol)
   Genes: PHATRDRAFT_6756
   Rhea 10251, 10249; KEGG R02100; MetaNetX MNXR97822

14. Thymidylate synthase (TMDS), EC 2.1.1.45
   DUMP + 5,10-Methylenetetrahydrofolate ⇌ 7,8-Dihydrofolate + DTMP  (cytosol)
   Genes: PHATRDRAFT_1690 or PHATRDRAFT_2087
   Rhea 12106, 12104; KEGG R02101; MetaNetX MNXR104889

15. DTMP kinase (DTMPK), EC 2.7.4.13, 2.7.4.12, 2.7.4.9
   ATP + DTMP → ADP + DTDP  (cytosol)
   Genes: PHATRDRAFT_46855
   Rhea 13520, 13518; KEGG R02094; MetaNetX MNXR97804

16. Nucleoside-diphosphate kinase (ATP:dTDP) (NDPK4), EC 2.7.4.6
   ATP + DTDP → ADP + DTTP  (cytosol)
   Genes: NDK1 or NDK2
   Rhea 27682, 27684; KEGG R02093; MetaNetX MNXR101937

17. DTTP nucleotidohydrolase (NTP9), EC 3.6.1.39, 3.6.1.5
   DTTP + H2O → DTDP + H+ + Phosphate  (cytosol)
   Genes: PHATRDRAFT_44968 or PHATRDRAFT_45377
   Rhea 19015, 19013; KEGG R02095; MetaNetX MNXR102048

18. DTDP phosphohydrolase (DTPH), EC 3.6.1.5
   DTDP + H2O → DTMP + H+ + Phosphate  (cytosol)
   Genes: PHATRDRAFT_44968 or PHATRDRAFT_45377
   KEGG R02092; MetaNetX MNXR97807

19. 5'-nucleotidase (dTMP) (NTD5), EC 3.1.3.35, 3.1.3.89, 3.1.3.5
   DTMP + H2O → Phosphate + Thymidine  (cytosol)
   Genes: PHATRDRAFT_1784
   Rhea 11081, 11083; KEGG R01569; MetaNetX MNXR102035

20. Thymidine phosphorylase (TMDPP), EC 2.4.2.4, 2.4.2.2
   Phosphate + Thymidine ⇌ 2-Deoxy-D-ribose 1-phosphate + Thymine  (cytosol)
   Genes: PHATRDRAFT_39151
   Rhea 16040, 16038; KEGG R01570; MetaNetX MNXR104887

21. Deoxyuridine phosphorylase (DURIPP), EC 2.4.2.3, 2.4.2.1, 2.4.2.4, 2.4.2.2
   Deoxyuridine + Phosphate ⇌ 2-Deoxy-D-ribose 1-phosphate + Uracil  (cytosol)
   Genes: PHATRDRAFT_15948
   Rhea 22825, 22824; KEGG R02484; MetaNetX MNXR97818

22. YUMP synthetase (YUMPS)
   Alpha-D-Ribose 5-phosphate + Uracil ⇌ H2O + Pseudouridine 5 phosphate  (cytosol)
   Genes: PHATRDRAFT_11965 or PHATRDRAFT_5217
   MetaNetX MNXR103310

23. Uridylate kinase (dUMP) (URIDK2r), EC 2.7.4.13, 2.7.4.4, 2.7.4.9
   ATP + DUMP → ADP + DUDP  (cytosol)
   Genes: PHATRDRAFT_46855
   Rhea 30658, 30655; KEGG R02098; MetaNetX MNXR105160

24. 5'-nucleotidase (dUMP) (NTD1), EC 3.1.3.5, 3.1.3.89
   DUMP + H2O → Deoxyuridine + Phosphate  (cytosol)
   Genes: PHATRDRAFT_1784
   Rhea 29358, 29355; KEGG R02102; MetaNetX MNXR102028

25. Uridine kinase (GTP:Uridine) (URIK2), EC 2.7.1.48
   GTP + Uridine → GDP + H+ + UMP  (cytosol)
   Genes: PHATRDRAFT_10398
   Rhea 27650, 27651; KEGG R00968; MetaNetX MNXR105163

26. Uridine kinase (ITP:Uridine) (URIK3), EC 2.7.1.48
   ITP + Uridine → H+ + IDP + UMP  (cytosol)
   Genes: PHATRDRAFT_10398
   KEGG R00970; MetaNetX MNXR105164

27. UTP:uridine 5'-phosphotransferase (UTUP), EC 2.7.1.48
   Uridine + UTP → H+ + UDP + UMP  (cytosol)
   Genes: PHATRDRAFT_10398
   KEGG R00967; MetaNetX MNXR105177

28. Nucleoside diphosphatase  UDP (NDP7), EC 3.6.1.6, 3.6.1.5, 3.1.3.2, 3.6.1.9
   H2O + UDP → H+ + Phosphate + UMP  (cytosol)
   Genes: PHATRDRAFT_44968 or PHATRDRAFT_45377
   KEGG R00155; MetaNetX MNXR101931

29. 5'-nucleotidase (CMP) (NTD4), EC 3.1.3.5, 3.1.3.91
   CMP + H2O → Cytidine + Phosphate  (cytosol)
   Genes: PHATRDRAFT_1784
   Rhea 29370, 29368; KEGG R00511; MetaNetX MNXR102034

30. ATP:cytidine 5'-phosphotransferase (CYTDK1), EC 2.7.1.48, 2.7.1.213
   ATP + Cytidine → ADP + CMP + H+  (cytosol)
   Genes: PHATRDRAFT_10398
   Rhea 24675, 24676; KEGG R00513; MetaNetX MNXR97041

31. DATP:cytidine 5'-phosphotransferase (DATCY), EC 2.7.1.48
   Cytidine + DATP → CMP + DADP + H+  (cytosol)
   Genes: PHATRDRAFT_10398
   KEGG R01548; MetaNetX MNXR97172

32. DCTP:cytidine 5'-phosphotransferase (DCTCP), EC 2.7.1.48
   Cytidine + DCTP → CMP + DCDP + H+  (cytosol)
   Genes: PHATRDRAFT_10398
   KEGG R02371; MetaNetX MNXR97200

33. Nucleoside-diphosphate kinase (ATP:dCDP) (NDPK7), EC 2.7.4.6
   ATP + DCDP → ADP + DCTP  (cytosol)
   Genes: NDK1 or NDK2
   Rhea 27678, 27681; KEGG R02326; MetaNetX MNXR101939

34. Cytidylate kinase (dCMP) (CYTK2), EC 2.7.4.13, 2.7.4.14, 2.7.4.25
   ATP + DCMP ⇌ ADP + DCDP  (cytosol)
   Genes: PHATRDRAFT_draft1367
   Rhea 25096, 25094; KEGG R01665; MetaNetX MNXR97053

35. Cytidine kinase (GTP) (CYTDK2), EC 2.7.1.48, 2.7.1.213
   Cytidine + GTP → CMP + GDP + H+  (cytosol)
   Genes: PHATRDRAFT_10398
   Rhea 28165, 28164; KEGG R00517; MetaNetX MNXR97042

36. ITP:cytidine 5'-phosphotransferase (ITCY), EC 2.7.1.48
   Cytidine + ITP → CMP + H+ + IDP  (cytosol)
   Genes: PHATRDRAFT_10398
   KEGG R00962; MetaNetX MNXR100885

37. UTP:cytidine 5'-phosphotransferase (UTCY), EC 2.7.1.48
   Cytidine + UTP → CMP + H+ + UDP  (cytosol)
   Genes: PHATRDRAFT_10398
   KEGG R00516; MetaNetX MNXR105173

38. Cytosine deaminase (CSND), EC 3.5.4.1
   Cytosine + H2O + H+ → Ammonium + Uracil  (cytosol)
   Genes: PHATRDRAFT_25581
   Rhea 20605, 20606; KEGG R00974; MetaNetX MNXR96927

39. Nucleoside-diphosphate kinase (ATP:UDP) (NDPK2), EC 2.7.4.6
   ATP + UDP → ADP + UTP  (cytosol)
   Genes: NDK1 or NDK2
   Rhea 25101, 25098; KEGG R00156; MetaNetX MNXR101935

40. CTP synthase  NH3 (CTPS1), EC 6.3.4.2
   ATP + Ammonium + UTP → ADP + CTP + 2 H+ + Phosphate  (cytosol)
   Genes: PHATRDRAFT_50034
   Rhea 16597, 16599; KEGG R00571; MetaNetX MNXR96944

41. Nucleoside-triphosphatase (CTP) (NTP5), EC 3.6.1.5, 3.6.1.15
   CTP + H2O → CDP + H+ + Phosphate  (cytosol)
   Genes: PHATRDRAFT_44968 or PHATRDRAFT_45377
   Rhea 29389, 29387; KEGG R00569; MetaNetX MNXR102045

42. Ribonucleoside-diphosphate reductase (CDP) (RNDR3), EC 1.17.4.1
   CDP + Reduced thioredoxin → DCDP + H2O + Oxidized thioredoxin  (cytosol)
   Genes: Phatr3_EG02241 and PHATRDRAFT_42726 and PHATRDRAFT_15089
   KEGG R02024; MetaNetX MNXR104064

43. Thioredoxin reductase (NADPH) (TRDR), EC 1.8.1.9, 1.6.4.5
   H+ + Nicotinamide adenine dinucleotide phosphate - reduced + Oxidized thioredoxin → Nicotinamide adenine dinucleotide phosphate + Reduced thioredoxin  (cytosol)
   Genes: PHATRDRAFT_42129
   KEGG R02016; MetaNetX MNXR104766

44. Nucleoside-diphosphate kinase (ATP:CDP) (NDPK3), EC 2.7.4.6
   ATP + CDP → ADP + CTP  (cytosol)
   Genes: NDK1 or NDK2
   Rhea 25240, 25239; KEGG R00570; MetaNetX MNXR101936

45. CDP phosphohydrolase (CDPPH), EC 3.6.1.6, 3.6.1.5
   CDP + H2O → CMP + H+ + Phosphate  (cytosol)
   Genes: PHATRDRAFT_44968 or PHATRDRAFT_45377
   KEGG R00514; MetaNetX MNXR96559

46. Nucleoside triphosphate pyrophosphorylase (utp) (NTPP8), EC 3.6.1.8, 3.6.1.9
   H2O + UTP → H+ + Diphosphate + UMP  (cytosol)
   Genes: PHATRDRAFT_6756
   Rhea 29397, 29398; KEGG R00662; MetaNetX MNXR102055

47. Nucleoside-triphosphatase (UTP) (NTP7), EC 3.6.1.39, 3.6.1.5, 3.1.3.2, 3.6.1.15
   H2O + UTP → H+ + Phosphate + UDP  (cytosol)
   Genes: PHATRDRAFT_44968 or PHATRDRAFT_45377
   KEGG R00159; MetaNetX MNXR101933

48. DCMP deaminase (DCMPDA), EC 3.5.4.12
   DCMP + H2O + H+ → DUMP + Ammonium  (cytosol)
   Genes: PHATRDRAFT_9348
   Rhea 22925, 22927; KEGG R01663; MetaNetX MNXR97185

49. Cytidylate kinase (CMP) (CYTK1), EC 2.7.4.25, 2.7.4.14
   ATP + CMP → ADP + CDP  (cytosol)
   Genes: PHATRDRAFT_draft1367
   Rhea 11603, 11601; KEGG R00512; MetaNetX MNXR97047

50. Cytosine 5 methyltransferase (CYTOM), EC 2.1.1.37
   S-Adenosyl-L-methionine + Cytosine ⇌ 5-Methylcytosine + S-Adenosyl-L-homocysteine + H+  (cytosol)
   Genes: PHATRDRAFT_47357
   MetaNetX MNXR97062

51. 5-Methylcytosine aminohydrolase (MCSNAH), EC 3.5.4.1
   5-Methylcytosine + H2O + H+ → Ammonium + Thymine  (cytosol)
   Genes: PHATRDRAFT_25581
   Rhea 30759, 30762; KEGG R01411; MetaNetX MNXR101425